BCL2L1
Organism: Homo sapiens

Complexes listed under this subunit:
1. BAX, BCL2L1 x2 [PDB; PDB:3pl7]
2. BCL2L1 x4, BMF x4 [PDB; PDB:8iqk]
3. TPT1 x6, BCL2L1 x2 [PDB; PDB:4z9v]
4. BCL2L1 x4, HEBP2 x4 [PDB; PDB:3r85]
5. HRK x6, BCL2L1 x6 [PDB; PDB:9lgu, PDB:9li8]
6. Bcl-2 family protein complex: BAX, BCL2L1, MCL1 [Compleat]
7. BAD-BCL2xL complex: BCL2L1, BAD [Compleat, ComplexPortal, PDB; PMID 14634621, 14755292, 12242151; PDB:1g5j]
8. tBID-BCL2xL complex: BID, BCL2L1 [Compleat, ComplexPortal, PDB; PMID 14634621, 11583631, 14755292; PDB:4qve]
9. BAK1-Bcl-X complex: BCL2L1, BAK1 [ComplexPortal, PDB; PMID 14755292, 9020082, 15901672, 22515821; PDB:5fmk, PDB:1bxl, PDB:2lp8]
10. BCL-XL complex: BCL2L1 x2 [ComplexPortal, PDB; PMID 14634621, 14755292; PDB:3qkd, PDB:6vwc, PDB:4PPI, PDB:2yj1, PDB:4QVX, PDB:3inq, PDB:3fdm, PDB:4C5D]
11. BIM-BCL2xL complex: BCL2L11 x2, BCL2L1 x2 [Compleat, ComplexPortal, PDB; PMID 25618543, 11583631, 14755292, 14634621; PDB:3io8, PDB:3fdl, PDB:5vx3, PDB:3FDL, PDB:2yq6, PDB:4qvf, PDB:4a1w, PDB:2yq7]
12. PUMA-Bcl-xL complex, DNA-damage induced: BCL2L1 x2, BBC3 x2 [Compleat, ComplexPortal, PDB; PMID 25618543, 14634621, 14755292, 16151013; PDB:4hnj, PDB:2m04, PDB:2YJ1, PDB:2M04, PDB:4bpk, PDB:4BPK, PDB:6qg8]